Ligand: Serpine1
Organism: Mus musculus
Protein name: Plasminogen activator inhibitor 1

Receptors in cell-cell communication lists:
Lrp1 (Prolow-density lipoprotein receptor-related protein 1): listed by Baccin 2020, Cain 2020, CellTalkDB, ConnectomeDB2025, LIANA mouse consensus, NicheNet v1, Skelly 2018; inferred from the human pair; ecm ligand; curators' verdict: correct; PMID 25694133, 29930084, 10896774, 15001579, 31792055, 8626514
Lrp2 (Low-density lipoprotein receptor-related protein 2): listed by Baccin 2020, Cain 2020, CellTalkDB, ConnectomeDB2025, LIANA mouse consensus, NicheNet v1, Skelly 2018; inferred from the human pair; predicted; ecm ligand; curators' verdict: not expressed; PMID 8626514, 8344937
Plaur (Urokinase plasminogen activator surface receptor): listed by Cain 2020, CellTalkDB, ConnectomeDB2025, LIANA mouse consensus, NicheNet v1, Skelly 2018; predicted; PMID 9175704, 35596683
Itgb5 (Integrin beta-5): listed by Cain 2020, LIANA mouse consensus, Skelly 2018
Itgav (Integrin alpha-V): listed by Cain 2020, Skelly 2018
Lrp1b (Low-density lipoprotein receptor-related protein 1B): listed by CellTalkDB, ConnectomeDB2025; inferred from the human pair; PMID 12194987
Vldlr (Very low-density lipoprotein receptor): listed by CellTalkDB, ConnectomeDB2025; inferred from the human pair; PMID 10504332, 7657671, 7592875